Pathway figure: Phosphorylation-regulated KEGG pathways in SAR11 strain HTCC1062 across growth conditions
Paper: Phosphoproteomics reveals essential regulatory roles of phosphorylation in marine oligotrophic bacteria. Yu Zhang, et al. Mar Life Sci Technol. 2026 May;8(2). PMC13198564, F7

Caption: Overview of phosphorylation-regulated KEGG pathways in SAR11 strain HTCC1062 across growth conditions. Green squares indicate significant upregulation of phosphorylation sites (p-value < 0.05) in pathways relative to the DSta group, yellow squares represent significant downregulation, and gray squares denote insignificant difference
